Organism: Salinibacter ruber (strain DSM 13855 / M31)

Member: Phosphate acyltransferase, gene plsX (SRU_0041), UniProt Q2S6I5, EC 2.3.1.274
  a fatty acyl-[ACP] + phosphate = an acyl phosphate + holo-[ACP] [RHEA:42292]
  Location: Cytoplasm
  Evidence for the pathway: by sequence model
Member: Glycerol-3-phosphate acyltransferase, gene plsY (SRU_1480), UniProt Q2S2H7, EC 2.3.1.275
  an acyl phosphate + sn-glycerol 3-phosphate = a 1-acyl-sn-glycero-3-phosphate + phosphate [RHEA:34075]
  Location: Cell inner membrane; Multi-pass membrane protein
  Function: Catalyzes the transfer of an acyl group from acyl-phosphate (acyl-PO(4)) to glycerol-3-phosphate (G3P) to form lysophosphatidic acid (LPA). This enzyme utilizes acyl-phosphate as fatty acyl donor, but not acyl-CoA or acyl-ACP.
  Evidence for the pathway: by sequence model

Pathway: phospholipid metabolism (lipid metabolism) in Salinibacter ruber (strain DSM 13855 / M31).
